Pathway figure: Disposition of 17Beta-estradiol (E2) and metabolites
Paper: Genetic polymorphisms in human SULT1A1 and UGT1A1 genes associate with breast tumor characteristics: a case-series study. Ekaterina G Shatalova, et al. Breast Cancer Res. 2005;7(6):R909-R921. PMC1410736, F1
Candidate Homo sapiens genes, from OCR of the figure and alias matching: COMT, UGT1A1, SULT1A1

Caption: Disposition of 17β-estradiol (E2) and metabolites. SULT1A1 and UGT1A1 inactivate E2, and thus represent an antimitogenic pathway; the products of E2 oxidation, 2-hydroxyestradiol (2-OHE2) and 4-hydroxyestradiol, (4-OHE2), are both possible mutagens; 2-OHE2 is methylated by catechol-O-methyltransferase (COMT) to the antiproliferative compound 2-methoxyestradiol (2-MeE2), thus this pathway is potentially both antimutagenic and anitmitogenic. 2-OHE2 is alternatively sulfated and glucuronidated; this pathway would be predicted to be antimutagenic because it inactivates 2-OHE2 and, at the same time, promitogenic because it competes with the antimitogenic methylation pathway. 4-OHE2 is also inactivated by SULT1A1 and UGT1A1. Thus, sulfation and glucuronidation, depending on the cellular context and the competing metabolic pathways in a specific cell, may represent protective (detoxifying) or detrimental pathways. CYPs, Cytochromes P450.
